Reaction: feruloyl-CoA:quinate O-(hydroxycinnamoyl)transferase
KEGG reaction R02195

## Equation
Feruloyl-CoA + Quinate <=> CoA + 5-O-Feruloylquinic acid

## Compounds
* CoA (C00010, C21H36N7O16P3S)
* Quinate (C00296, C7H12O6)
* Feruloyl-CoA (C00406, C31H44N7O19P3S)
* 5-O-Feruloylquinic acid (C02572, C17H20O9)

## Substrate-product pairs
* CoA / Feruloyl-CoA (RC00004)
* Quinate / 5-O-Feruloylquinic acid (RC00055)

## Enzymes
* quinate O-hydroxycinnamoyltransferase (EC 2.3.1.99)

## Cross-references
* RHEA: 15024
